iAM_Pk459: Intracellular demand
Organism: Plasmodium knowlesi strain H
9 reactions.
The model file names no subsystems; reactions are grouped by the subsystem or pathway that their identifiers have in BiGG, VMH, KEGG or MetaCyc, so a group may be only a fragment of its pathway.

Boundary reactions, lysosome, leaves the system: Hemozoin.
Boundary reactions, cytosol, leaves the system: Glycolaldehyde; 5-Methylthio-5-deoxy-D-ribose 1-phosphate; L-Homocysteine; Phosphatidylinositol 3,4,5-trisphosphate(plasmodium,C16:0,C18:1); 1D myo Inositol 1 3 4 5 6 pentakisphosphate; Phosphatidylinositol 3,4,5-trisphosphate(plasmodium,C18:0,C18:1); 5-Oxopentanoate; L Saccharopine.